Pathway figure: A model of pathway decision for repair of an AP site
Paper: Complexities of the DNA Base Excision Repair Pathway for Repair of Oxidative DNA Damage. Sankar Mitra, et al. Environ Mol Mutagen. ;38(2-3):180-190. PMC4927302, F3

Caption: A model of pathway decision for repair of an AP site. After cleavage of the AP site with APE1, either Polβ or FEN1 is recruited at the lesion site because of their interaction with APE1. Multiple factors, including relative abundance of these enzymes, location of the lesion in the genome, cell cycle phase, as well as chromatin organization, may determine which enzyme takes over from APE1 and thus decide the pathway. Polβ acts as both a dRPase and a DNA polymerase to perform a single base-filling reaction as shown on the left side. In the pathway outlined on the right side, FEN1 cooperates with PCNA/Polδ(ε) or Polβ to carry out a multibase-filling reaction. No sequential order in recruitment of these proteins in completing repair is implied. The roles of XPG, BRCA1, MMR, and other accessory proteins are not indicated in these repair pathways.
